VPC32183
Homo sapiens, Comparative Toxicogenomics Database, MeSH C529824

Interactions in context:
- VPC32183 inhibits the reaction [Biological Products results in increased expression of CXCL10 mRNA] (PMID 24471457)
- VPC32183 inhibits the reaction [Biological Products results in increased expression of CXCL10 protein] (PMID 24471457)
- VPC32183 inhibits the reaction [Biological Products results in increased expression of CXCL9 mRNA] (PMID 24471457)
- VPC32183 inhibits the reaction [Biological Products results in increased expression of CXCL9 protein] (PMID 24471457)
- VPC32183 inhibits the reaction [Biological Products results in increased expression of and results in increased phosphorylation of and results in increased activity of STAT1 protein] (PMID 24471457)
